Text mining of the figure suggests these Homo sapiens genes: BID, CAD, BAX

Caption: Effect of mangiferin in diabetic nephropathy. The pathophysiology of diabetic nephropathy is multifaceted, involving metabolic and hemodynamic alterations, chronic inflammation, activation of the renin-angiotensin system, and oxidative stress. The activation of AGEs, autoxidation of glucose, and xanthine oxidase activity are some of the most likely main sources of ROS production. PKC isoforms, TGF-β1 pathways, and NF-kB were found to be implicated in diabetic nephropathy's oxidative stress-mediated signaling cascades. In the hyperglycemic state, TNF-α was produced, which activated caspase 8, cleaved Bid to tBid, and finally activated the mitochondria-dependent apoptotic pathway. Following hyperglycemia, mangiferin therapy successfully suppressed all of these alterations and preserved the cells from apoptosis. Several novel markers for early disease detection have emerged from the pathologic processes of underlying renal dysfunction and damage. In normoalbuminuric patients with diabetes mellitus type 1, poor glycemic control is an independent predictor of progression to proteinuria (albuminuria). Abbreviations: AGEs, Advanced glycation end products; Bax, Bcl-2-associated X protein; Bcl-2, B-cell lymphoma 2; Bid, BH3-interacting domain death agonist; Cyto C, Cytochrome; cMAPKs, mitogen-activated protein kinases; MMP, Mitochondrial membrane potential; NF-κB, Nuclear factor kappa light chain enhancer of activated B cells; PKC, Protein kinase C; ROS, Reactive oxygen species; tBid, Truncated form of Bid; TGF-1β, Transforming growth factor beta 1; TNF-α, T necrosis factor α.
Paper: Therapeutic potential of mangiferin against kidney disorders and its mechanism of action: A review. Pei Teng Lum, et al. Saudi J Biol Sci. 2022 Mar;29(3):1530-1542. PMC8913403, F3
Pathway figure: Therapeutic potential of mangiferin against kidney disorders and its mechanism of action: A review
